Complex: E3 ligase (RANBP2) complex
Organism: Mus musculus
Complex Portal accession: CPX-4921
Also called: RanBP2/RanGAP1/Ubc9 complex; RanBP2 E3 SUMO ligase
Assembly: Heterotrimer

SUMOylated E3 ligase complex that takes part in the termination of CRM1-mediated export by facilitating the hydrolysis of GTP by Ran (P62827), resulting in export complex disassembly. The subunit Ranbp2/Nup358 links the E3 ligase complex to the Nuclear Pore Complex (CPX-4474). SUMOylation, mediated by the enzymatic activity of Ranbp2, might play a role in the directionality of nucleo-cytoplasmic transport through the nuclear pore.

Properties: Ranbp2's interaction with Rangap1 depends on post-translational modification of the C-terminal tail domain of Rangap1 with the ubiquitin-related modifier Sumo, supplied by the SUMOylated E2 ligase Ube2i. The latter forms a molecular glue between SUMOylated Rangap1 and the internal repeat (IR) region of Ranbp2.

Gene Ontology: nuclear pore (GO:0005643); SUMO ligase complex (GO:0106068); SUMO ligase activity (GO:0061665); nuclear export (GO:0051168); protein sumoylation (GO:0016925)

Components:
Rangap1 (Ran GTPase-activating protein 1, UniProt P46061), 1 copy
Ube2i (SUMO-conjugating enzyme UBC9, UniProt P63280), 1 copy
Ranbp2 (E3 SUMO-protein ligase RanBP2, UniProt Q9ERU9), 1 copy

Evidence: biological system reconstruction evidence based on orthology evidence used in manual assertion (ECO:0005544)
References: PMID 22464730, PMID 27160050, PMID 22194619